Organism: Homo sapiens
Source: PhosphoSitePlus regulatory sites

Modified sites with a known effect (2):
- T145 phosphorylation: IEVREAGtQRSVEVR | function: activity, induced; molecular association, regulation | process: DNA repair, induced; cell growth, induced | protein binding: PARP1 (induced) | PMID 31609975
- T156 phosphorylation: VEVREAGtQRSVEVQ | function: activity, induced; molecular association, regulation | process: DNA repair, induced; cell growth, induced | protein binding: PARP1 (induced) | PMID 31609975

Protein: KHDC3L (KH domain containing 3 like, subcortical maternal complex member)
Protein type: Cell cycle regulation
UniProt: Q587J8
